Organism: Trichormus variabilis (strain ATCC 29413 / PCC 7937) (Anabaena variabilis)

Sub-pathway: AMP from IMP
Step 1 of 2: Adenylosuccinate synthetase, gene purA (Ava_2053), UniProt Q3MBG1, EC 6.3.4.4
  IMP + L-aspartate + GTP = N(6)-(1,2-dicarboxyethyl)-AMP + GDP + phosphate + 2 H(+) [RHEA:15753]
  Cofactors: Mg(2+)
  Location: Cytoplasm
  Function: Plays an important role in the de novo pathway of purine nucleotide biosynthesis. Catalyzes the first committed step in the biosynthesis of AMP from IMP.
  Evidence for the pathway: by sequence model

Pathway: AMP biosynthesis via de novo pathway (purine metabolism) in Trichormus variabilis (strain ATCC 29413 / PCC 7937) (Anabaena variabilis).
